A lipid-related gene of Caenorhabditis elegans (LIPID MAPS Proteome Database).

Catalytic Activity: ATP + H(2)O + phospholipid(Side 1) = ADP + phosphate + phospholipid(Side 2). {ECO:0000256 SAAS:SAAS00017813}.
Reactome pathways: Ion channel transport; Ion transport by P-type ATPases; Transmembrane transport of small molecules
GO function: ATP binding (IEA); cation-transporting ATPase activity (IEA); magnesium ion binding (IEA); phospholipid-translocating ATPase activity (IEA)
GO process: sterol metabolic process (IMP)
GO component: integral component of membrane (IEA)
Domains: ATPase_P-typ_transduc_dom_A; Cation_transp_P_typ_ATPase; HAD-like domain; P-type ATPase, cytoplasmic domain N; P-type ATPase, phosphorylation site; P-type ATPase, subfamily IV

Name of this entry: tat-2, Protein TAT-2 (Caenorhabditis elegans).